Set: BREAKFIELD_PREDICTED_ATH-MIR156A
Species: Arabidopsis thaliana
Database: PlantGSEA
Description: Predicted targets of ath-miR156a according to Breakfield et al., Genome Research 2011.
Collection: other

Genes (19):
MIR156e, SPL15, SPL4, SPL13A, SPL3, SPL10, AT1G69170, AT2G46850, AT2G21840, SPL9, SPL11, MIR156g, SPL13B, AT1G62305, SPL5, AT3G28690, MIR156d, SPL2, MIR156f
